Increased, ER binding to DNA (classical pathway) leads to Altered, Gene Expression
Key event relationship 1296, AOP-Wiki
Upstream event: Increased, ER binding to DNA (classical pathway)
Downstream event: Altered, Gene Expression

Part of:
- Estrogen receptor activation leading to breast cancer (AOP 200)